Data on one enzyme class from the literature (BRENDA) (part 1 of 6)
Reaction: 2 ATP + L-glutamine + hydrogencarbonate + H2O = 2 ADP + phosphate + L-glutamate + Carbamoyl phosphate

Meister, A. Mechanism and regulation of the glutamine-dependent carbamyl phosphate synthetase of Escherichia coli (1989), Adv. Enzymol. Relat. Areas Mol. Biol., 62, 315-374.
Organisms: Agaricus bisporus, Elasmobranchii, Escherichia coli, Fresh-water teleost, Mammalia, Squalus acanthias
Reaction and mechanism: 2 ATP + L-glutamine + hydrogencarbonate + H2O = 2 ADP + phosphate + L-glutamate + carbamoyl phosphate (mechanism, formation of enzyme-bound carboxy phosphate) [Escherichia coli]
Natural substrates and products: ATP + L-Gln + HCO3- -> ? (functions in the synthesis of urea used in osmoregulation) [Elasmobranchii]; ATP + L-Gln + HCO3- -> ? (catalyzes the first step of de novo pyrimidine biosynthesis) [Mammalia]
Substrates and products: 2 ATP + L-Gln + HCO3- -> 2 ADP + phosphate + L-Glu + carbamoyl phosphate [Mammalia, Squalus acanthias, Elasmobranchii, Fresh-water teleost, Agaricus bisporus]; 2 ATP + L-Gln + HCO3- -> 2 ADP + phosphate + L-Glu + carbamoyl phosphate (overall reaction is irreversible) [Escherichia coli]; 2 ATP + NH4+ + HCO3- -> 2 ADP + phosphate + carbamoyl phosphate [Escherichia coli]
Cofactors: IMP (stimulates) [Escherichia coli]
Metals and ions: K+ (required for maximal activity) [Escherichia coli]; Mg2+ (free Mg2+ is required in addition to MgATP2-) [Escherichia coli]; Mn2+ (maximal activity at concentration of Mn2+ approximately equal to the ATP concentration) [Escherichia coli]; NH4+ (can replace K+ in activation) [Escherichia coli]
Activators (+): N-acetylglutamate (carbamoyl-phosphate synthase III: requirement for N-acetylglutamate) [Squalus acanthias]; N-acetylglutamate (carbamoyl-phosphate synthase II: no requirement for N-acetylglutamate) [Mammalia, Escherichia coli]; NEM (250fold activation of glutaminase activity. Irreversible inactivation of synthetase activity) [Escherichia coli]; Orn (activates) [Escherichia coli]; thiol (required for Gln-dependent activity) [Escherichia coli]
Inhibitors (-): Alkyl hydrazines (inhibits Gln-dependent activity, but not NH4+-dependent activity) [Escherichia coli]; H2O2 (0.2 mM, inhibits Gln-dependent activity. No effect on the activity with NH4+ in carbamoyl-phosphate synthase reaction) [Escherichia coli]; hydroxylamine (inhibits Gln-dependent activity, but not NH4+-dependent activity; the inhibitory effect is much greater at pH 9 than at pH 6) [Escherichia coli]; L-2-Amino-4-oxo-5-chloropentanoate (selective inactivation of Gln-dependent activity) [Escherichia coli]; NEM (irreversible inactivation of synthetase activity. Increase of glutaminase activity) [Escherichia coli]; potassium cyanate (inhibits Gln-dependent activity, but not NH4+-dependent activity) [Escherichia coli]; UMP [Escherichia coli]
KM: 0.38 mM for L-Gln [Escherichia coli]; 93 mM for NH4+ [Escherichia coli]
Localisation: cytosol [Mammalia]
Variants: C269G (Cys269Gly and Cys269Ser mutants bind significant amounts of Gln but do not hydrolyze Gln. The mutants are able to catalyze carbamoyl-phosphate formation with NH4+ as nitrogen donor, at a rate equal to that of the wild type enzyme. The mutant enzyme catalyzes ATP synthesis from ADP and carbamoyl phosphate at the usual rates. Substantial increase in bicarbonate-dependent ATPase) [Escherichia coli]; C269S (Cys269Gly and Cys269Ser mutants bind significant amounts of Gln but do not hydrolyze Gln. The mutants are able to catalyze carbamoyl-phosphate formation with NH4+ as nitrogen donor, at a rate equal to that of the wild type enzyme. The mutant enzyme catalyzes ATP synthesis from ADP and carbamoyl phosphate at the usual rates. Substantial increase in bicarbonate-dependent ATPase) [Escherichia coli]
Subunits: dimer (1 * 40000, subunit contains the binding site for glutamine, + 1 * 133000, subunit contains the binding sites for NH4+, HCO3-, ATP, and the allosteric effectors. The light and heavy subunits are encoded by the genetically linked car A and car B genes, respectively) [Escherichia coli]; enzyme can exist in different monomer conformations and states of association [Escherichia coli]
Molecular weight: 40000 Da (1 * 40000, subunit contains the binding site for glutamine, + 1 * 133000, subunit contains the binding sites for NH4+, HCO3-, ATP, and the allosteric effectors. The light and heavy subunits are encoded by the genetically linked car A and car B genes, respectively) [Escherichia coli]; 133000 Da (1 * 40000, subunit contains the binding site for glutamine, + 1 * 133000, subunit contains the binding sites for NH4+, HCO3-, ATP, and the allosteric effectors. The light and heavy subunits are encoded by the genetically linked car A and car B genes, respectively) [Escherichia coli]
pH optimum: 4.2 (and a second optimum at pH 9.5, glutaminase activity) [Escherichia coli]; 7.8-8.2 [Escherichia coli]; 9.5 (and a second optimum at pH 4.2, glutaminase activity) [Escherichia coli]
Stability: treatment with 1 M potassium thiocyanate results in reversible dissociation into its subunits which retain catalytic activity [Escherichia coli]

Aoki, T.; Oya, H. Kinetic properties of carbamoyl-phosphate synthetase II (glutamine-hydrolyzing) in the parasitic protozoan Crithidia fasciculata and separation of the enzyme from aspartate carbamoyltransferase (1987), Comp. Biochem. Physiol. B, 87, 143-150.
Organisms: Crithidia fasciculata
Substrates and products: 2 ATP + L-Gln + HCO3- -> 2 ADP + phosphate + L-Glu + carbamoyl phosphate; 2 ATP + NH4+ + HCO3- -> 2 ADP + phosphate + carbamoyl phosphate; ATP + L-glutamine + hydrogencarbonate + H2O -> ADP + phosphate + L-glutamate + carbamoyl phosphate (ATP in form of MgATP2-)
Activators (+): N-acetylglutamate (no requirement for N-acetyl-L-glutamate)
Inhibitors (-): HCO3- (20 mM)
KM: 0.1 mM for L-Gln (at 8.6% dimethyl sulfoxide plus 1.4% glycerol); 0.14 mM for L-Gln (at 2.0% dimethyl sulfoxide plus 8.0% glycerol); 0.27 mM for L-Gln (at 2.0% dimethyl sulfoxide plus 0.3% glycerol); 1.2 mM for HCO3- (HCO3-, at 8.6% dimethyl sulfoxide plus 1.4% glycerol); 1.7 mM for ATP (HCO3-, at 2.0% dimethyl sulfoxide plus 0.3% glycerol or 8.0% glycerol); 1.7 mM for ATP (at 2.0% dimethyl sulfoxide plus 0.3% glycerol or 8.0% glycerol); 26 mM for NH4+ (at 2.0% dimethyl sulfoxide plus 0.3% glycerol)
Specific activity: 0.00095 µmol/min/mg
pH optimum: 6.7 (highest activity in the pH-range 6.7-8.8)
pH range: 6.7-8.5 (6.7: highest activity in the pH-range 6.7-8.5, pH 7.2: 95% of the activity at pH 6.7, pH 8.5: 64% of the activity at pH 6.7)
Thermal stability: 37 °C (15 min, stable in absence of dimetyl sulfoxide and glycerol)

Aoki, T.; Oya, H. Inactivation of Crithidia fasciculata carbamoyl phosphate synthetase II by the antitumor drug acivicin (1987), Mol. Biochem. Parasitol., 23, 173-181.
Organisms: Crithidia fasciculata
Natural substrates and products: ATP + L-Gln + HCO3- -> ? (catalyzes the first step of de novo pyrimidine biosynthesis)
Substrates and products: 2 ATP + L-Gln + HCO3- -> 2 ADP + phosphate + L-Glu + carbamoyl phosphate
Activators (+): acivicin (selective time-dependent inhibition of L-Gln-dependent activity, L-Gln protects the enzyme from inactivation. Stimulation of NH4+-dependent activity)
Inhibitors (-): acivicin (selective time-dependent inhibition of L-Gln-dependent activity, L-Gln protects the enzyme from inactivation. Stimulation of NH4+-dependent activity)

Meek, T.D.; Karsten, W.E.; DeBrosse, C.W. Carbamoyl-phosphate synthetase II of the mammalian CAD protein: kinetic mechanism and elucidation of reaction intermediates by positional isotope exchange (1987), Biochemistry, 26, 2584-2593.
Organisms: Mesocricetus auratus
Reaction and mechanism: 2 ATP + L-glutamine + hydrogencarbonate + H2O = 2 ADP + phosphate + L-glutamate + carbamoyl phosphate (partially random sequential mechanism in which the ordered addition of MgATP2- , HCO3-, and Gln is followed by the ordered release of Glu and phosphate. The formation of carbamate from MgATP2-, HCO3-, and Gln proceeds via a stepwise, not concerted mechanism, involving at least one kinetically competent covalent intermediate, such as carboxyphosphate)
Substrates and products: 2 ATP + L-Gln + HCO3- -> 2 ADP + phosphate + L-Glu + carbamoyl phosphate
Inhibitors (-): Carbamoyl phosphate; L-Glu; MgATP2- (product inhibition); phosphate
Source tissue: BHK 165-23 cell (SV40-transformed)

Anderson, P.M. Carbamoyl-phosphate synthetase: an example of effects on enzyme properties of shifting an equilibrium between active monomer and active oligomer (1986), Biochemistry, 25, 5576-5582.
Organisms: Escherichia coli
Substrates and products: 2 ATP + L-Gln + HCO3- -> 2 ADP + phosphate + L-Glu + carbamoyl phosphate
Activators (+): Orn (allosteric activation)
Inhibitors (-): UMP (allosteric inhibition)
Subunits: reversible concentration-dependent self-association. When the enzyme concentration is lower than 0.01 g/L the enzyme exists as monomer under all conditions

Wandinger-Ness, A.U.; Ness, S.A.; Weiss, R.L. Simultaneous purification of three mitochondrial enzymes. Acetylglutamate kinase, acetylglutamyl-phosphate reductase and carbamoyl-phosphate synthetase from Neurospora crassa (1986), J. Biol. Chem., 261, 4820-4827.
Organisms: Neurospora crassa
Substrates and products: 2 ATP + L-Gln + HCO3- -> 2 ADP + phosphate + L-Glu + carbamoyl phosphate
Specific activity: 509 µmol/min/mg
Localisation: mitochondrion
Subunits: the large catalytic subunit has a MW of 130000, SDS-PAGE

Kaseman, D.S.; Meister, A. carbamyl phosphate synthetase (glutamine-utilizing) from Escherichia coli (1985), Methods Enzymol., 113, 305-326.
Organisms: Escherichia coli, Escherichia coli B / ATCC 11303
Substrates and products: 2 ATP + L-Gln + HCO3- -> 2 ADP + phosphate + L-Glu + carbamoyl phosphate [Escherichia coli, Escherichia coli B / ATCC 11303]; 2 ATP + NH4+ + HCO3- -> 2 ADP + phosphate + carbamoyl phosphate [Escherichia coli, Escherichia coli B / ATCC 11303]
Cofactors: AMP (enhances activity) [Escherichia coli]; GDP (enhances activity) [Escherichia coli]; GMP (enhances activity) [Escherichia coli]; IDP (enhances activity) [Escherichia coli]; IMP (phosphate decreases activation) [Escherichia coli]; IMP (stimulates) [Escherichia coli]
Metals and ions: K+ (optimal concentration: 0.1 M) [Escherichia coli]; NH4+ (activates) [Escherichia coli]
Activators (+): GTP (enhances activity) [Escherichia coli]; ITP (enhances activity) [Escherichia coli]; NEM (250fold activation of glutaminase activity. Irreversible inactivation of synthetase activity) [Escherichia coli]; Orn (activates) [Escherichia coli]; XMP (enhances activity) [Escherichia coli]
Inhibitors (-): 6-diazo-5-oxonorleucine (selective inactivation of Gln-dependent activity) [Escherichia coli]; Alkyl hydrazines (inhibits Gln-dependent activity, but not NH4+-dependent activity) [Escherichia coli]; azaserine (selective inactivation of Gln-dependent activity) [Escherichia coli]; H2O2 (0.2 mM, inhibits Gln-dependent activity. No effect on the activity with NH4+ in carbamoyl-phosphate synthase reaction) [Escherichia coli]; hydroxylamine (inhibits Gln-dependent activity, but not NH4+-dependent activity) [Escherichia coli]; L-2-Amino-4-oxo-5-chloropentanoate (selective inactivation of Gln-dependent activity) [Escherichia coli]; NEM (irreversible inactivation of synthetase activity. Increase of glutaminase activity) [Escherichia coli]; potassium cyanate (inhibits Gln-dependent activity, but not NH4+-dependent activity) [Escherichia coli]; UDP (inhibits to a lesser extent than UMP) [Escherichia coli]; UMP (phosphate increases inhibition) [Escherichia coli]; UTP (inhibits to a lesser extent than UMP) [Escherichia coli]
KM: 0.38 mM for L-Gln [Escherichia coli]; 93 mM for NH4+ [Escherichia coli]
Subunits: dimer (1 * 40000 + 1 * 130000, SDS-PAGE) [Escherichia coli]; enzyme exists in monomer, dimer, and higher oligomeric forms, which are associated with its regulation by allosteric effectors. In barbital buffer the enzyme is present as a monomer. In sodium phosphate buffer, the enzyme exists as a partially dissociating dimer. In presence of phosphate and a positive allosteric effector, the maximum association state of the enzyme is a tetramer. UMP promotes conversion to a dimer [Escherichia coli]
Molecular weight: 40000 Da (1 * 40000 + 1 * 130000, SDS-PAGE) [Escherichia coli]; 130000 Da (1 * 40000 + 1 * 130000, SDS-PAGE) [Escherichia coli]; 163000 Da (sedimentation equilibrium ultracentrifugation) [Escherichia coli]
pH optimum: 7.8-8.2 [Escherichia coli]
Oxidation stability: Gln-dependent function of carbamoyl-phosphate synthase is inactivated by incubating the enzyme in air with low concentrations of dithiothreitol, glutathione, Cys, homocysteine, or 2-mercaptoethanol [Escherichia coli]

Lyons, S.D.; Christopherson, R.I. Regulation of hamster carbamoyl-phosphate synthase II by 5-phospho-alpha-D-ribosyl 1-phosphate and uridine 5'-triphosphate (1985), Eur. J. Biochem., 147, 587-592.
Organisms: Mesocricetus auratus
Substrates and products: 2 ATP + L-Gln + HCO3- -> 2 ADP + phosphate + L-Glu + carbamoyl phosphate
Activators (+): 5-phospho-alpha-D-ribosyl 1-diphosphate (stimulates)
Inhibitors (-): UTP

Abdelal, A.T.; Bussey, L.; Vickers, L. Carbamoylphosphate synthetase from Pseudomonas aeruginosa. Subunit composition, kinetic analysis and regulation (1983), Eur. J. Biochem., 129, 697-702.
Organisms: Pseudomonas aeruginosa
Substrates and products: 2 ATP + L-Gln + HCO3- -> 2 ADP + phosphate + L-Glu + carbamoyl phosphate; 2 ATP + NH4+ + HCO3- -> 2 ADP + phosphate + carbamoyl phosphate
Metals and ions: Mg2+ (requires free Mg2+, optimal concentration: 4-10 mM)
Activators (+): acetylornithine (activates); Orn (activates)
Inhibitors (-): UMP (feedback inhibition)
KM: 0.15 mM for Gln; 17 mM for NH4+
Specific activity: 2.561 µmol/min/mg
Subunits: dimer (1 * 44000 + 1 * 12200, SDS-PAGE); self-association does not play a role in regulation of enzyme activity
Molecular weight: 12200 Da (1 * 44000 + 1 * 12200, SDS-PAGE); 44000 Da (1 * 44000 + 1 * 12200, SDS-PAGE); 168000 Da (sucrose density gradient ultracentrifugation)
pH optimum: 8 (triethanolamine buffer)
pH range: 7.5-8.5 (7.5: about 65% of maximal activity, 8.5: about 40% of maximal activity)

Coleman, P.F.; Suttle, D.P.; Stark, G.R. Purification of a multifunctional protein bearing carbamyl-phosphate synthase, aspartate transcarbamylase, and dihydroorotase enzyme activities from mutant hamster cells (1978), Methods Enzymol., 51, 121-134.
Organisms: Mesocricetus auratus
Substrates and products: 2 ATP + L-Gln + HCO3- -> 2 ADP + phosphate + L-Glu + carbamoyl phosphate
Purification: multifunctional protein bearing carbamoyl-phosphate synthase, aspartate transcarbamoylase, and dihydroorotase activities

Mori, M.; Tatibana, M. A multienzyme complex of carbamoyl-phosphate synthase (glutamine):aspartate carbamoyltransferase:dihydroorotase (rat ascites hepatoma cells and rat liver) (1978), Methods Enzymol., 51, 111-121.
Organisms: Rattus norvegicus
Substrates and products: 2 ATP + L-Gln + HCO3- -> 2 ADP + phosphate + L-Glu + carbamoyl phosphate; 2 ATP + NH4+ + HCO3- -> 2 ADP + phosphate + carbamoyl phosphate; ATP + L-glutamine + hydrogencarbonate + H2O -> ADP + phosphate + L-glutamate + carbamoyl phosphate (ATP in form of MgATP2-)
Metals and ions: K+ (required for maximal activity); K+ (Km: 18 mM); Mg2+ (optimal concentration: 5 mM); Mg2+ (free Mg2+ is required in addition to MgATP2-)
Activators (+): 5-phospho-alpha-D-ribosyl 1-diphosphate (stimulates)
Inhibitors (-): 4-hydroxymercuribenzoate; ADP (competitive with MgATP2-); Ala (inhibits glutamine hydrolysis and Gln-dependent carbamoyl phosphate synthesis); CTP; dUDP; dUTP; Gly; Mersalyl; polyamines (e.g. spermine, spermidine or putrescine); putrescine; spermidine; spermine; UDP; UDPglucose; UTP
KM: 0.021 mM for L-Gln (in 10% glycerol, pH 7); 1 mM for HCO3- (in 30% dimethyl sulfoxide); 1.7 mM for ATP (MgATP2-, in 10% glycerol, pH 7); 10 mM for HCO3- (in 10% glycerol, pH 7); 15 mM for NH4+ (in 10% glycerol, pH 7); 20 mM for HCO3- (in absence of cryoprotectants)
Source tissue: hepatoma ascites cell (AH13); liver
Molecular weight: the multienzyme complex of carbamoyl-phosphate synthase(glutamine), aspartate carbamoyltransferase and dihydroorotase has a MW of 870000 as determined by sedimentation equilibrium studies and 210000 by SDS-PAGE
pH optimum: 6.8-7.2 (Gln-dependent activity); 7.8 (NH4+-dependent activity)
pH stability: 7 (half-life: 20 min)
Stability: enzyme is most stable in the presence of 30% dimethyl sulfoxide, 5% glycerol, 1 mM dithiothreitol. MgATP2-, MgUTP2-, and 5-phospho-alpha-D-ribosyl 1-diphosphate effectively stabilize
Storage: -80°C, 30% dimethyl sulfoxide, 5% glycerol, 1 mM dithiothreitol, stable for 6 months
Purification: multienzyme complex of carbamoyl-phosphate synthase(glutamine), aspartate carbamoyltransferase and dihydroorotase

Ingraham, J.L.; Abdelal, A.T.H. Carbamoyl-phosphate synthetase (glutamine): Salmonella (1978), Methods Enzymol., 51, 29-35.
Organisms: Salmonella enterica subsp. enterica serovar Typhimurium
Natural substrates and products: ATP + L-Gln + HCO3- -> ? (catalyzes the synthesis of all carbamoyl phosphate which serves two metabolic functions: it is an intermediate in synthesis of arginine and in the synthesis of pyrimidines)
Substrates and products: 2 ATP + L-Gln + HCO3- -> 2 ADP + phosphate + L-Glu + carbamoyl phosphate
Cofactors: IMP (stimulates)
Activators (+): 5-phospho-alpha-D-ribosyl 1-diphosphate (stimulates); Orn (activates)
Inhibitors (-): UMP
Specific activity: 4.166 µmol/min/mg
Source tissue: liver
Subunits: dimer (1 * 45000, beta, + 1 * 110000, alpha)
Molecular weight: 45000 Da (1 * 45000, beta, + 1 * 110000, alpha); 110000 Da (1 * 45000, beta, + 1 * 110000, alpha); 150000 Da
pH optimum: 7.6-8.5 (Gln-dependent activity)

Ishida, H.; Mori, M.; Tatibana, M. Effects of dimethyl sulfoxide and glycerol on catalytic and regulatory properties of glutamine-dependent carbamoyl phosphate synthase from rat liver and dual effects of uridine triphosphate (1977), Arch. Biochem. Biophys., 182, 258-265.
Organisms: Rattus norvegicus
Substrates and products: 2 ATP + L-Gln + HCO3- -> 2 ADP + phosphate + L-Glu + carbamoyl phosphate
Cofactors: MgUTP2- (in presence of high concentrations of dimethyl sulfoxide, MgUTP2- stimulates at low concentrations, while it is inhibitory at higher concentrations)
Inhibitors (-): MgUTP2- (in presence of high concentrations of dimethyl sulfoxide, MgUTP2- at low concentrations stimulates, while it is inhibitory at higher concentrations)
KM: effect of cryoprotectants on the kinetic parameters

Powers, S.G.; Griffith, O.W.; Meister, A. Inhibition of carbamyl phosphate synthetase by P1,P5-di(adenosine 5')-pentaphosphate (1977), J. Biol. Chem., 252, 3558-3560.
Organisms: Escherichia coli
Substrates and products: 2 ATP + L-Gln + HCO3- -> 2 ADP + phosphate + L-Glu + carbamoyl phosphate
Inhibitors (-): P1,P5-di(adenosine 5')-pentaphosphate (inhibits two partial reactions catalyzed by the enzyme: bicarbonate-dependent ATPase and ATP synthesis from carbamoyl phosphate)

Mori, M.; Tatibana, M. Glutamine-dependent carbamoyl phosphate synthetase: polyamines inhibit the activity and modify the activating effect of 5-phosphoribosyl 1-pyrophosphate (1975), Biochem. Biophys. Res. Commun., 67, 287-293.
Organisms: Mammalia, Mus musculus, Rattus norvegicus
Substrates and products: 2 ATP + L-Gln + HCO3- -> 2 ADP + phosphate + L-Glu + carbamoyl phosphate [Mammalia, Mus musculus, Rattus norvegicus]
Inhibitors (-): polyamines (inhibition is partially reversed by increasing the concentration of Mg2+ or MgATP2-, or by adding low concentrations of 5-phosphoribosyl 1-diphosphate) [Mammalia]; polyamines [Rattus norvegicus]
Source tissue: liver [Rattus norvegicus]; spleen [Mus musculus, Rattus norvegicus]; Yoshida AH-130 cell [Rattus norvegicus]

Guy, H.I.; Evans, D.R. Cloning and expression of the mammalian multifunctional protein CAD in Escherichia coli. Characterization of the recombinant multifunctional protein CAD in Escherichia coli. Characterization of the recombinant protein and a deletion mutant lacking the major interdomain linker (1994), J. Biol. Chem., 269, 23808-23816.
Organisms: Mammalia
Substrates and products: 2 ATP + L-Gln + HCO3- -> 2 ADP + phosphate + L-Glu + carbamoyl phosphate
Cloning: multifunctional protein, that catalyzes the first three steps in de novo pyrimidine biosynthesis, expression in Escherichia coli

Trotta, P.P; Estis, L.F.; Meister, A.; Haschemeyer, R.H. Self-association and allosteric properties of glutamine-dependent carbamyl phosphate synthetase (1974), J. Biol. Chem., 249, 482-491.
Organisms: Escherichia coli
Substrates and products: 2 ATP + L-Gln + HCO3- -> 2 ADP + phosphate + L-Glu + carbamoyl phosphate
Metals and ions: NH4+ (positive allosteric effector of Gln-dependent activity, promotes self-association of the enzyme)
Inhibitors (-): guanidine hydrochloride; Urea
Subunits: NH4+ or Orn promotes oligomer formation. Tetramer or higher oligomeric species in potassium phosphate buffer containing Orn

Anderson, P.M.; Carlson, J.D.; Rosenthal, G.A.; Meister, A. Effect of potassium cyanate on the catalytic activities of carbamyl phosphate synthetase (1973), Biochem. Biophys. Res. Commun., 55, 246-252.
Organisms: Escherichia coli
Substrates and products: 2 ATP + L-Gln + HCO3- -> 2 ADP + phosphate + L-Glu + carbamoyl phosphate
Inhibitors (-): potassium cyanate (inhibits Gln-dependent activity, but not NH4+-dependent activity)

Yip, M.C.M.; Knox, W.E. Glutamine-dependent carbamyl phosphate synthetase. Properties and distribution in normal and neoplastic rat tissues (1970), J. Biol. Chem., 245, 2199-2204.
Organisms: Rattus norvegicus
Substrates and products: 2 ATP + L-Gln + HCO3- -> 2 ADP + phosphate + L-Glu + carbamoyl phosphate; 2 ATP + NH4+ + HCO3- -> 2 ADP + phosphate + carbamoyl phosphate (utilizes NH4+ with 600times lower affinity than Gln)
Metals and ions: Mg2+ (requires high concentrations of MgATP2- for optimal activity, half-maximal velocity at 10 mM MgATP2-)
Activators (+): N-acetylglutamate (no requirement for N-acetyl-L-glutamate)
Inhibitors (-): 6-diazo-5-oxonorleucine
KM: 0.0119 mM for L-Gln
Source tissue: brain; fibrosarcoma cell; heart; liver (fetal); lung; mammary carcinoma cell (mammary carcinoma DMBA-1C, DMBA-5A, 205A, R3230AC, RNC-211); rapidly growing tissues, e.g. fetal liver, spleen, and testis have much more carbamoyl-phosphate synthase activity than other tissues testes, e.g. lung, uterus, heart, brain and muscle. Tumors are more active than most normal tissues; muscle; spleen; testis; uterus; Walker carcinoma 256 cell
pH optimum: 7.5 (with either 5 mM Gln or 100 mM NH4+ as substrate)

Anderson, P.M.; Meister, A. Evidence for an activated form of carbon dioxide in the reaction catalyzed by Escherichia coli carbamyl phosphate synthetase (1965), Biochemistry, 4, 2803-2808.
Organisms: Escherichia coli, Escherichia coli B / ATCC 11303
Reaction and mechanism: 2 ATP + L-glutamine + hydrogencarbonate + H2O = 2 ADP + phosphate + L-glutamate + carbamoyl phosphate (mechanism involves at least three steps, the first of which is an ATP-dependent formation of enzyme-bound activated carbon dioxide) [Escherichia coli]
Substrates and products: 2 ATP + L-Gln + HCO3- -> 2 ADP + phosphate + L-Glu + carbamoyl phosphate [Escherichia coli, Escherichia coli B / ATCC 11303]; 2 ATP + NH4+ + HCO3- -> 2 ADP + phosphate + carbamoyl phosphate [Escherichia coli, Escherichia coli B / ATCC 11303]

Weber, G.; Reardon, M. Regulation of carbamoyl-phosphate synthase II (1986), Adv. Enzyme Regul., 25, 65-83.
Organisms: Rattus norvegicus
Natural substrates and products: ATP + L-Gln + HCO3- -> ? (important role of insulin in regulation of liver carbamoyl-phosphate synthase II and lack of responsiveness of the hepatoma enzyme to insulin concentration)
Substrates and products: 2 ATP + L-Gln + HCO3- -> 2 ADP + phosphate + L-Glu + carbamoyl phosphate
KM: 0.027 mM for L-Gln (in presence of 10 mM ATP plus 15 mM MgCl2)
Source tissue: liver; Morris hepatoma 3924A cell (about 10fold higher activity than in normal liver)

Rubio, V.; Llorente, P. Activation of carbamoyl phosphate synthetase from Escherichia coli by glycerol (1982), Biochem. Biophys. Res. Commun., 107, 1400-1405.
Organisms: Escherichia coli
Substrates and products: 2 ATP + L-Gln + HCO3- -> 2 ADP + phosphate + L-Glu + carbamoyl phosphate
Inhibitors (-): UMP (inhibition is not reversed by glycerol)

Mori, M.; Tatibana, M. Glutaminase activity of glutamine-dependent carbamoylphosphate synthase from rat ascites hepatoma. Regulation by adenosine triphosphate-magnesium and magnesium ion (1977), Biochim. Biophys. Acta, 483, 90-99.
Organisms: Rattus norvegicus
Natural substrates and products: ATP + L-Gln + HCO3- -> ? (catalyzes the first step of de novo pyrimidine biosynthesis)
Substrates and products: 2 ATP + L-Gln + HCO3- -> 2 ADP + phosphate + L-Glu + carbamoyl phosphate; hydrolysis of L-Gln in absence of the other substrates, at 5.9% the rate of glutamine hydrolysis in the complete system
Metals and ions: Mg2+ (MgATP2- or Mg2+ enhances glutaminase activity)
Inhibitors (-): Ala (inhibits glutamine hydrolysis and Gln-dependent carbamoyl phosphate synthesis); Gly (10 mM, inhibition of glutaminase activity); L-Glu (inhibits glutaminase activity moderately)
Source tissue: hepatoma ascites cell (AH13)

Avid-Majd, F.; Stapleton, M.A.; Harmon, M.F.; Hanks, B.A.; Mullins, L.S.; Raushel, F.M. Comparison of the functional differences for the homologous residues within the carboxy phosphate and carbamate domains of carbamoyl phosphate synthetase (1996), Biochemistry, 35, 14362-14369.
Organisms: Escherichia coli
Substrates and products: 2 ATP + L-Gln + HCO3- -> 2 ADP + phosphate + L-Glu + carbamoyl phosphate
Variants: D753X (residues within the carbamate domain of the large subunit of CPS are selected as targets for mutagenesis. Mutant enzymes E761A, E841Q, N843D, R845Q have diminished ability to synthesize carbamoyl phosphate. Mutant enzymes R715A, Q829A, and R675A show elevated Michaelis constants for MgATP2- in the partial back reaction. The mutant enzymes E761A, N827A, E841Q, N843D, and R845Q show significant increases in the Michaelis constant for either bicarbonate or carbamoyl phosphate. No significant alterations are noted upon mutation of either R571 or D753); E761A (residues within the carbamate domain of the large subunit of CPS are selected as targets for mutagenesis. Mutant enzymes E761A, E841Q, N843D, R845Q have diminished ability to synthesize carbamoyl phosphate. Mutant enzymes R715A, Q829A, and R675A show elevated Michaelis constants for MgATP2- in the partial back reaction. The mutant enzymes E761A, N827A, E841Q, N843D, and R845Q show significant increases in the Michaelis constant for either bicarbonate or carbamoyl phosphate. No significant alterations are noted upon mutation of either R571 or D753); E841Q (residues within the carbamate domain of the large subunit of CPS are selected as targets for mutagenesis. Mutant enzymes E761A, E841Q, N843D, R845Q have diminished ability to synthesize carbamoyl phosphate. Mutant enzymes R715A, Q829A, and R675A show elevated Michaelis constants for MgATP2- in the partial back reaction. The mutant enzymes E761A, N827A, E841Q, N843D, and R845Q show significant increases in the Michaelis constant for either bicarbonate or carbamoyl phosphate. No significant alterations are noted upon mutation of either R571 or D753); N827A (residues within the carbamate domain of the large subunit of CPS are selected as targets for mutagenesis. Mutant enzymes E761A, E841Q, N843D, R845Q have diminished ability to synthesize carbamoyl phosphate. Mutant enzymes R715A, Q829A, and R675A show elevated Michaelis constants for MgATP2- in the partial back reaction. The mutant enzymes E761A, N827A, E841Q, N843D, and R845Q show significant increases in the Michaelis constant for either bicarbonate or carbamoyl phosphate. No significant alterations are noted upon mutation of either R571 or D753); N843Q (residues within the carbamate domain of the large subunit of CPS are selected as targets for mutagenesis. Mutant enzymes E761A, E841Q, N843D, R845Q have diminished ability to synthesize carbamoyl phosphate. Mutant enzymes R715A, Q829A, and R675A show elevated Michaelis constants for MgATP2- in the partial back reaction. The mutant enzymes E761A, N827A, E841Q, N843D, and R845Q show significant increases in the Michaelis constant for either bicarbonate or carbamoyl phosphate. No significant alterations are noted upon mutation of either R571 or D753); Q829A (residues within the carbamate domain of the large subunit of CPS are selected as targets for mutagenesis. Mutant enzymes E761A, E841Q, N843D, R845Q have diminished ability to synthesize carbamoyl phosphate. Mutant enzymes R715A, Q829A, and R675A show elevated Michaelis constants for MgATP2- in the partial back reaction. The mutant enzymes E761A, N827A, E841Q, N843D, and R845Q show significant increases in the Michaelis constant for either bicarbonate or carbamoyl phosphate. No significant alterations are noted upon mutation of either R571 or D753); R571X (residues within the carbamate domain of the large subunit of CPS are selected as targets for mutagenesis. Mutant enzymes E761A, E841Q, N843D, R845Q have diminished ability to synthesize carbamoyl phosphate. Mutant enzymes R715A, Q829A, and R675A show elevated Michaelis constants for MgATP2- in the partial back reaction. The mutant enzymes E761A, N827A, E841Q, N843D, and R845Q show significant increases in the Michaelis constant for either bicarbonate or carbamoyl phosphate. No significant alterations are noted upon mutation of either R571 or D753); R675A (residues within the carbamate domain of the large subunit of CPS are selected as targets for mutagenesis. Mutant enzymes E761A, E841Q, N843D, R845Q have diminished ability to synthesize carbamoyl phosphate. Mutant enzymes R715A, Q829A, and R675A show elevated Michaelis constants for MgATP2- in the partial back reaction. The mutant enzymes E761A, N827A, E841Q, N843D, and R845Q show significant increases in the Michaelis constant for either bicarbonate or carbamoyl phosphate. No significant alterations are noted upon mutation of either R571 or D753)
Variants: R715A (residues within the carbamate domain of the large subunit of CPS are selected as targets for mutagenesis. Mutant enzymes E761A, E841Q, N843D, R845Q have diminished ability to synthesize carbamoyl phosphate. Mutant enzymes R715A, Q829A, and R675A show elevated Michaelis constants for MgATP2- in the partial back reaction. The mutant enzymes E761A, N827A, E841Q, N843D, and R845Q show significant increases in the Michaelis constant for either bicarbonate or carbamoyl phosphate. No significant alterations are noted upon mutation of either R571 or D753); R845Q (residues within the carbamate domain of the large subunit of CPS are selected as targets for mutagenesis. Mutant enzymes E761A, E841Q, N843D, R845Q have diminished ability to synthesize carbamoyl phosphate. Mutant enzymes R715A, Q829A, and R675A show elevated Michaelis constants for MgATP2- in the partial back reaction. The mutant enzymes E761A, N827A, E841Q, N843D, and R845Q show significant increases in the Michaelis constant for either bicarbonate or carbamoyl phosphate. No significant alterations are noted upon mutation of either R571 or D753)

Enzyme: EC 6.3.5.5: carbamoyl-phosphate synthase (glutamine-hydrolysing).
Class: Ligases > Forming carbon-nitrogen bonds > Carbon-nitrogen ligases with glutamine as amido-N-donor
Synonyms: CAD carbamoyl-phosphate synthetase, CAD protein, Carbamoyl phosphate synthase (glutamine), carbamoyl phosphate synthetase, Carbamoyl phosphate synthetase (glutamine-hydrolyzing), carbamoyl phosphate synthetase 1, carbamoyl phosphate synthetase II, carbamoyl phosphate synthetase III, carbamoyl-phosphate synthetase, Carbamoyl-phosphate synthetase (glutamine-hydrolysing), carbamoyl-phosphate synthetase 2, Carbamoylphosphate synthase, Carbamoylphosphate synthetase, Carbamoylphosphate synthetase II, Carbamyl phosphate synthetase (glutamine), Carbamyl phosphate sythetase II, carbamylphosphate synthetase - aspartate transcarbamylase, CPS, CPS II (glutamine-dependent), CPS III, CPS III (glutamine- and N-acetyl-L-glutamine-dependent), CPS1, CPSase, CPSase type II, CPSase-A, CPSase-P, CPSII, EC 2.7.2.9, Glutamine-dependent carbamyl phosphate synthetase, glutamine-hydrolyzing CPSase, More, MtCPSs1, MtCPSs2, Synthase, carbamoylphosphate (glutamine), Synthetase, carbamoylphosphate (glutamine-hydrolyzing)
MetaCyc pathways: L-arginine biosynthesis I (via L-ornithine); L-arginine biosynthesis II (acetyl cycle); L-arginine biosynthesis III (via N-acetyl-L-citrulline); L-arginine biosynthesis IV (archaea); L-asparagine biosynthesis III (tRNA-dependent); L-citrulline biosynthesis; L-citrulline degradation; L-glutamate biosynthesis I; L-glutamine degradation I; UMP biosynthesis I; UMP biosynthesis II; UMP biosynthesis III; allantoin degradation IV (anaerobic); ammonia assimilation cycle III; glutaminyl-tRNAgln biosynthesis via transamidation; guadinomine B biosynthesis; urea cycle
BRENDA pathways: arginine metabolism; glutamate and glutamine metabolism
KEGG pathways: Alanine, aspartate and glutamate metabolism; Microbial metabolism in diverse environments; Nitrogen metabolism; Pyrimidine metabolism
Meek 1987, Protein: Syrian hamster
Abdelal 1983, Protein: derepressed strain
Coleman 1978, Protein: mutant
Guy 1994, Protein: multifunctional protein, catalyzing the first three steps in de novo pyrimidine biosynthesis